KLF13 (Homo sapiens): relations recorded in Comparative Toxicogenomics Database
Pathway Commons computed the links between genes from records about chemicals. Many just mean that two genes share a chemical or a treatment in the cited papers.

KLF13 is affected by 17beta-estradiol [PMID 23019147, 31614463]; 2-methylcholine [PMID 21179406]; Aflatoxin B2 alpha [PMID 30157460]; Aroclor 1254 [PMID 16934159]; Arsenic [PMID 25304211]; Arsenic Trioxide [PMID 20458559]; CGP 52608 [PMID 28238834]; FR900359 [PMID 37730182]; N(alpha)-methyl-L-tryptophan [PMID 31054353]; Zinc deficiency [PMID 18593933]; all-trans-retinoic acid [PMID 16788091, 21934132, 23724009]; aristolochic acid A [PMID 33212167]; benzene [PMID 15929907, 19162166]; benzo[a]pyrene [PMID 27901495, 30157460]; benzo[a]pyrene diol epoxide I [PMID 19150397, 20018196]; benzo[e]pyrene [PMID 30157460]; bisphenol A [PMID 31601247]; cobalt dichloride [PMID 19320972]; dicrotophos [PMID 28302478]; doxorubicin [PMID 29803840]; geraniol [PMID 27683099]; methapyrilene [PMID 30157460]; methyl methanesulfonate [PMID 23649840, 26011545]; paracetamol [PMID 21420995]; silicon dioxide [PMID 25895662].
KLF13 is affected by sodium arsenite [PMID 29301061]; thimerosal [PMID 27188386]; urethane [PMID 28818685]; valproic acid [PMID 17963808, 25979313, 29154799, 29427782].
KLF13 is in a complex with RORA.